5 reactions in ModelSEED biochemistry, ordered through shared intermediates.

1. R05603 (rxn03882): H2O + CO2 + Phenylphosphate <=> Phosphate + H+ + 4-Hydroxybenzoate. EC 6.4.1.-
2. 4-Hydroxybenzoate:CoA ligase (AMP-forming) (rxn00964): ATP + CoA + 4-Hydroxybenzoate <=> PPi + AMP + 4-Hydroxybenzoyl-CoA. EC 6.2.1.27; dG'0 -1.8 +/- 0.4 kcal/mol (eQuilibrator)
3. 4-hydroxybenzoyl-CoA reductase (dehydroxylating) (rxn20482): H2O + Benzoyl-CoA + Oxidized-ferredoxins <=> 2 H+ + 4-Hydroxybenzoyl-CoA + Reduced-ferredoxins. EC 1.3.7.9
4. phenol kinase (rxn20536): H2O + Phenylphosphate => Phosphate + Phenol
5. unnamed reaction (rxn42441): H2O + Benzoyl-CoA + Oxidized-2-4Fe-4S-Ferredoxins <=> 2 H+ + 4-Hydroxybenzoyl-CoA + Reduced-2-4Fe-4S-Ferredoxins. EC 1.3.7.9

The MetaCyc pathway above is phenol degradation II (anaerobic).
Classes: Phenol Degradation; Phenolic Compound Degradation; Aromatic Compound Degradation; Degradation/Utilization/Assimilation
Contained in: anaerobic aromatic compound degradation (Thauera aromatica)